7-cyano-7-deazaguanine biosynthesis in Escherichia coli (strain SMS-3-5 / SECEC)

Class: Purine metabolism

Member: 7-cyano-7-deazaguanine synthase, gene queC (EcSMS35_0487), UniProt B1LJK1, EC 6.3.4.20
  7-carboxy-7-carbaguanine + NH4(+) + 2 ATP => 7-cyano-7-carbaguanine + 2 AMP + 2 diphosphate + 2 H(+) [RHEA:27982]
  7-carboxy-7-carbaguanine + ATP + H(+) => 7-carboxyadenylyl-7-carbaguanine + diphosphate [RHEA:85175]
  7-carboxyadenylyl-7-carbaguanine + NH4(+) => 7-amido-7-carbaguanine + AMP + 2 H(+) [RHEA:85179]
  7-amido-7-carbaguanine + ATP => 7-iminomethyladenylyl-7-carbaguanine + diphosphate [RHEA:85183]
  7-iminomethyladenylyl-7-carbaguanine => 7-cyano-7-carbaguanine + AMP + H(+) [RHEA:85187]
  Cofactors: Zn(2+)
  Function: Catalyzes the ATP-dependent conversion of 7-carboxy-7-deazaguanine (CDG) to 7-cyano-7-deazaguanine (preQ(0)).
  Evidence for the pathway: by sequence model
